Hydrogenase-4 component G (hyfG, b2487, UniProt P77329)

Organism: Escherichia coli K-12 MG1655
EC: 1.-.-.-
General function: Involved in oxidoreductase activity, acting on NADH or NADPH
Specific function: Specific function unknown

Metabolites
Carbon dioxide; Formic acid; Hydrogen (gas); Hydrogen ion

Gene Ontology
Function: binding; catalytic activity; cation binding; cofactor binding; ferredoxin hydrogenase activity; ion binding; metal ion binding; NAD or NADH binding; NADH dehydrogenase (quinone) activity; NADH dehydrogenase (ubiquinone) activity; NADH dehydrogenase activity; nickel ion binding; nucleotide binding; oxidoreductase activity; oxidoreductase activity, acting on hydrogen as donor; oxidoreductase activity, acting on hydrogen as donor, iron-sulfur protein as acceptor; oxidoreductase activity, acting on NADH or NADPH; quinone binding; transition metal ion binding
Process: metabolic process; oxidation reduction

References
PMID 9278503, PMID 16738553, PMID 9205837